Summary of YY1 gene network expression in steers comparing early weaning (EWS) against normal weaning without creep feeding (NWN) at 240 days on treatment.Notes: Cellular locations depicted are from the Ingenuity Pathway Analysis® knowledge base
Yin Yang 1 and Adipogenic Gene Network Expression in Longissimus Muscle of Beef Cattle in Response to Nutritional Management. Sonia J. Moisá, et al. Gene Regul Syst Bio. 2013;7:71-83. PMC3653888, Figure 4

Summary of YY1 gene network expression in steers comparing early weaning (EWS) against normal weaning without creep feeding (NWN) at 240 days on treatment.Notes: Cellular locations depicted are from the Ingenuity Pathway Analysis® knowledge base. Differences in color denote expression level of genes comparing EWS and NWN treatments (black to grey background according with the level of expression; black color (highly upregulated) to grey color (modest upregulation). Also shown are all significant (P < 0.05) positive correlations (thick continuous lines) and non-significant correlations (thin dotted lines) due to treatment × time in EWS and NWN.

Automatic matches of the figure's words to Homo sapiens gene names (unchecked): IGFBP5, POLI, STAT5B, YY1, KAT2B, PPARG, VDR, RXRB
